Possible Homo sapiens genes, matched automatically to the figure's text: ARL8B, VASN, GAL, NMI, SELENBP1, HUNK, ARL1, IL9, STAT5A, TM4SF1, MICAL2, IL23A, RAB19, GIMAP4, PTTG1, ID2, TOX, SPINT1, SLAMF1, MXI1, CACHD1, IGSF6, IGSF8, EIF2B4, PNKD, SGSM1, CETN3, RP2, MYCBP, UNC119, PAPSS1, AGO1, AGO4, ARHGDIB, NNT, TNRC6B, IFT74, HMMR, CNTRL, B9D2, CEP170, CEP131, EMILIN1, SDCCAG8, C9orf72, ARL11, FMNL2, PLCB2, CEP97, NHSL2

Caption: Functional networks overrepresented in the list of DE mRNA in response to infection of bMDMs with Streptococcus agalactiae strain ST103 compared to uninfected controls. Ingenuity Pathway Analysis (IPA) identified 27 associated molecules with a network score of 37 for (A) up-regulated genes and 30 associated molecules with a network score of 41 for (B) down-regulated genes.
Paper: Transcription Profiling of Monocyte-Derived Macrophages Infected In Vitro With Two Strains of Streptococcus agalactiae Reveals Candidate Pathways Affecting Subclinical Mastitis in Cattle. Anna Monika Lewandowska-Sabat, et al. Front Genet. 2019;10:689. PMC6681682, F2
Pathway figure: Functional networks overrepresented in the list of DE mRNA in response to infection of bMDMs with Streptococcus agalactiae strain ST103 compared to uninfected controls
